Organism: Homo sapiens
Modification: cleavage

Substrates and sites (the sources may list a subunit or partner of the modifying enzyme):
1. F2R: Ala36 [SIGNOR; PMID 10978167]; Val72 [SIGNOR; PMID 10978167]; Ala86 [SIGNOR; PMID 10978167]
2. F2RL1: Val42 [SIGNOR; PMID 10978167]; Val48 [SIGNOR; PMID 10978167]; Val53 [SIGNOR; PMID 10978167]; Val58 [SIGNOR; PMID 10978167]; Thr74 [SIGNOR; PMID 10978167]; Val76 [SIGNOR; PMID 10978167]
3. F5: Ala369 [SIGNOR; PMID 9242537]; Ile536 [SIGNOR; PMID 9242537]; Ile847 [SIGNOR; PMID 9242537]; Ile1512 [SIGNOR; PMID 9242537]; Thr1795 [SIGNOR; PMID 9242537]
4. SERPIND1: Ala57 [HPRD; PMID 2318847]; Val458 [SIGNOR; PMID 2318847]

Enzyme: ELANE
Protein name: Neutrophil elastase